Organism: Rhodococcus jostii (strain RHA1)

Member: 1,4-alpha-glucan branching enzyme GlgB, gene glgB (RHA1_ro01449), UniProt Q0SGR9, EC 2.4.1.18
  Transfers a segment of a (1->4)-alpha-D-glucan chain to a primary hydroxy group in a similar glucan chain.
  Function: Catalyzes the formation of the alpha-1,6-glucosidic linkages in glycogen by scission of a 1,4-alpha-linked oligosaccharide from growing alpha-1,4-glucan chains and the subsequent attachment of the oligosaccharide to the alpha-1,6 position.
  Evidence for the pathway: by sequence model
Member: Glucose-1-phosphate adenylyltransferase, gene glgC (RHA1_ro05975), UniProt Q0S3Y4, EC 2.7.7.27
  alpha-D-glucose 1-phosphate + ATP + H(+) = ADP-alpha-D-glucose + diphosphate [RHEA:12120]
  Evidence for the pathway: by sequence model

Pathway: glycogen biosynthesis (glycan biosynthesis) in Rhodococcus jostii (strain RHA1).
